CDK19 (Homo sapiens): relations recorded in PhosphoSitePlus

CDK19 controls phosphorylation of EIF3F [PMID 12446680, 19245811]; NOTCH1 [PMID 25344755, 27335110, 27806347, 31605148]; PAK1 [PMID 18452278, 19276368, 19520772, 19651622, 20071362, 20686112 and 18 more].